Pathway figure: Metabolic pathway of conversion of the plant essential n-3 fatty acid, Alpha-linolenic acid (18:3n-3), to eicosapentaenoic acid (20:5n-3) and docosahexaenoic acid (22:6n-3)
Paper: Marine Omega-3 (N-3) Fatty Acids for Cardiovascular Health: An Update for 2020. Jacqueline K. Innes, et al. Int J Mol Sci. 2020 Feb;21(4):1362. PMC7072971, F1

Caption: Metabolic pathway of conversion of the plant essential n-3 fatty acid, α-linolenic acid (18:3n-3), to eicosapentaenoic acid (20:5n-3) and docosahexaenoic acid (22:6n-3).
